S-adenosyl-L-methionine biosynthesis in Clostridium botulinum (strain Eklund 17B / Type B)

Class: Amino-acid biosynthesis

Sub-pathway: S-adenosyl-L-methionine from L-methionine
Step 1 of 1: S-adenosylmethionine synthase, gene metK (CLL_A0515), UniProt B2TK10, EC 2.5.1.6
  L-methionine + ATP + H2O = S-adenosyl-L-methionine + phosphate + diphosphate [RHEA:21080]
  Cofactors: Mg(2+), K(+)
  Location: Cytoplasm
  Evidence for the pathway: by sequence model
